EC 2.5.1.17: corrinoid adenosyltransferase

Other names: aquacob(I)alamin adenosyltransferase; aquocob(I)alamin vitamin B12s adenosyltransferase; ATP:cob(I)alamin Cobeta-adenosyltransferase; ATP:corrinoid adenosyltransferase; cob(I)alamin adenosyltransferase; cob(I)yrinic acid a,c-diamide adenosyltransferase
Class: Transferases (EC 2.-.-.-) > Transferring alkyl or aryl groups, other than methyl groups (EC 2.5.-.-) > Transferring alkyl or aryl groups, other than methyl groups (EC 2.5.1.-)
Reaction catalysed:
- 2 cob(II)alamin + reduced [electron-transfer flavoprotein] + 2 ATP = 2 adenosylcob(III)alamin + 2 triphosphate + oxidized [electron-transfer flavoprotein] + 3 H(+)
- 2 cob(II)yrinate a,c diamide + reduced [electron-transfer flavoprotein] + 2 ATP = 2 adenosylcob(III)yrinate a,c-diamide + 2 triphosphate + oxidized [electron-transfer flavoprotein] + 3 H(+)
Rhea reactions: 2 cob(II)yrinate a,c diamide + reduced [electron-transfer flavoprotein] + 2 ATP = 2 adenosylcob(III)yrinate a,c-diamide + 2 triphosphate + oxidized [electron-transfer flavoprotein] + 3 H(+) (RHEA:11528); 2 cob(II)inamide + reduced [electron-transfer flavoprotein] + 2 ATP = 2 adenosylcob(III)inamide + 2 triphosphate + oxidized [electron-transfer flavoprotein] + 3 H(+) (RHEA:14725); 2 cob(II)alamin + reduced [electron-transfer flavoprotein] + 2 ATP = 2 adenosylcob(III)alamin + 2 triphosphate + oxidized [electron-transfer flavoprotein] + 3 H(+) (RHEA:28671)
Comments:
- The corrinoid adenosylation pathway comprises three steps: (i) reduction of Co(III) to Co(II) by a one-electron transfer.
- This can occur non-enzymically in the presence of dihydroflavin nucleotides or reduced flavoproteins.
- (ii) Co(II) is bound by corrinoid adenosyltransferase, resulting in displacement of the lower axial ligand by an aromatic residue.
- The reduction potential of the 4-coordinate Co(II) intermediate is raised by ~250 mV compared with the free compound, bringing it to within physiological range.
- This is followed by a second single-electron transfer from either free dihydroflavins or the reduced flavin cofactor of flavoproteins, resulting in reduction to Co(I).
- (iii) the Co(I) conducts a nucleophilic attack on the adenosyl moiety of ATP, resulting in transfer of the deoxyadenosyl group and oxidation of the cobalt atom to Co(III) state.
- Three types of corrinoid adenosyltransferases, not related by sequence, have been described.
- In the anaerobic bacterium Salmonella enterica they are encoded by the cobA gene (a housekeeping enzyme involved in both adenosylcobalamin de novo biosynthesis and salvage), the pduO gene (involved in (S)-propane-1,2-diol utilization), and the eutT gene (involved in ethanolamine utilization).
- Since EutT hydrolyzes triphosphate during catalysis, it is classified as a separate enzyme.
- The mammalian enzyme belongs to the PduO type.
- The enzyme can act on other corrinoids, such as cob(II)inamide.
- Formerly EC 1.16.8.1.
Cofactors recorded on its proteins: Mn(2+) (2)
Pathways recorded on its proteins:
- Cofactor biosynthesis; adenosylcobalamin biosynthesis; adenosylcobalamin from cob(II)yrinate a,c-diamide (11)

Swiss-Prot proteins (11 in 11 organisms):
- Bacillus subtilis (strain 168): yvqK (O34899)
- Citrobacter freundii: P45515
- Escherichia coli (strain K12): btuR (P0A9H5)
- Escherichia coli O6:H1 (strain CFT073 / ATCC 700928 / UPEC): btuR (P0A9H6)
- Mycobacterium bovis (strain ATCC BAA-935 / AF2122/97): BQ2027_MB1347C (P64804)
- Mycobacterium leprae (strain TN): ML1149 (P53523)
- Mycobacterium tuberculosis (strain ATCC 25618 / H37Rv): Rv1314c (P9WP99)
- Mycobacterium tuberculosis (strain CDC 1551 / Oshkosh): MT1354 (P9WP98)
- Pseudomonas aeruginosa (strain ATCC 15692 / DSM 22644 / CIP 104116 / JCM 14847 / LMG 12228 / 1C / PRS 101 / PAO1): cobO (Q9I472)
- Salmonella typhimurium (strain LT2 / SGSC1412 / ATCC 700720): btuR (P31570)
- Sinorhizobium sp: cobO (P29930)
